Macrophage polarization in type 2 diabetes
Macrophage Polarization in Chronic Inflammatory Diseases: Killers or Builders?. Luca Parisi, et al. J Immunol Res. 2018;2018:8917804. PMC5821995, F3

Macrophage polarization in type 2 diabetes. Macrophage within pancreatic tissues can be switched toward different functionalities according to the environment stimuli. M2-like macrophage supports B-cell proliferation by several trophic factors like TGF-β1 which directly induce upregulation of SMAD7 and increases of cyclinD1, cyclinD2, and p27 (A). Moreover, M2-like macrophages release Wnt ligands, thus activating the Wnt signaling pathway, and β-catenin, supporting β-cell replication (B). M1-like macrophage in pancreatic tissues can secrete IL-1b, inhibiting insulin secretion, followed by islet destruction (C). Adipose-derived macrophages (ATM) can release proinflammatory cytokines, including TNF-α, IL-6, and IL-1β that decrease insulin sensitivity through the activation of Jun N-terminal kinase (JNK), inhibitor of IKκB kinase (IKK-β), and other serine kinases in insulin target cells (D).

Candidate Homo sapiens genes, from OCR of the figure and alias matching: SMAD7, CCND2, CCND1, CTNNB1, PKNOX1, IL16, ATM, IL1B
